MIBiG BGC0000757: capsular polysaccharide

Organism: Avibacterium paragallinarum (NCBI taxon 728)
Biosynthetic class: saccharide
Locus: FJ965543.1
Annotation: completeness unknown, quality questionable.

Compounds
- capsular polysaccharide

Genes, in cluster order
- ccbE (ACY25518.1; 553 aa, + strand): CcbE
- ccbF1 (ACY25519.1; 515 aa, + strand): CcbF1. predicted role: biosynthetic, additional; domains Glycos_transf_2
- ccbF2 (ACY25520.1; 242 aa, + strand): CcbF2
- ccbC (ACY25521.1; 390 aa, + strand): CcbC. predicted role: biosynthetic, additional
- ccbB (ACY25522.1; 309 aa, + strand): CcbB. predicted role: biosynthetic, additional; domains Glycos_transf_2

References: PMID 20362405